Organism: Lilium longiflorum (Trumpet lily)

Sub-pathway: 2-dehydro-3-deoxy-D-gluconate from pectin
Step 2 of 5: Pectate lyase, UniProt P40973, EC 4.2.2.2
  Eliminative cleavage of (1->4)-alpha-D-galacturonan to give oligosaccharides with 4-deoxy-alpha-D-galact-4-enuronosyl groups at their non-reducing ends.
  Cofactors: Ca(2+)

Pathway: pectin degradation (glycan metabolism) in Lilium longiflorum (Trumpet lily).
